S-[(2E,6E,10E)-geranylgeranyl]-L-glutathione + H2O = S-[(2E,6E,10E)-geranylgeranyl]-L-cysteinylglycine + L-glutamate
Rhea reaction RHEA:65120

Participants:
- S-[(2E,6E,10E)-geranylgeranyl]-L-glutathione [S-[(2E,6E,10E)-geranylgeranyl]-L-glutathione(1−)]: CHEBI:156326; formula C30H48N3O6S, charge -1; SMILES CC(C)=CCC/C(C)=C/CC/C(C)=C/CC/C(C)=C/CSC[C@H](NC(=O)CC[C@H]([NH3+])C(=O)[O-])C(=O)NCC(=O)[O-]
- H2O [water]: CHEBI:15377; formula H2O, charge 0; SMILES O
- S-[(2E,6E,10E)-geranylgeranyl]-L-cysteinylglycine [S-[(2E,6E,10E)-geranylgeranyl]-L-cysteinylglycine zwitterion]: CHEBI:156330; formula C25H42N2O3S, charge 0; SMILES CC(C)=CCC/C(C)=C/CC/C(C)=C/CC/C(C)=C/CSC[C@H]([NH3+])C(=O)NCC(=O)[O-]
- L-glutamate [L-glutamate(1−)]: CHEBI:29985; formula C5H8NO4, charge -1; SMILES [NH3+][C@@H](CCC(=O)[O-])C(=O)[O-]
Reaction SMILES (left to right): CC(C)=CCC/C(C)=C/CC/C(C)=C/CC/C(C)=C/CSC[C@H](NC(=O)CC[C@H]([NH3+])C(=O)[O-])C(=O)NCC(=O)[O-].[H]O[H]>>CC(C)=CCC/C(C)=C/CC/C(C)=C/CC/C(C)=C/CSC[C@H]([NH3+])C(=O)NCC(=O)[O-].[NH3+][C@@H](CCC(=O)[O-])C(=O)[O-]
Status: approved, chemically balanced.
Specific form of: an S-substituted glutathione + H2O = an S-substituted L-cysteinylglycine + L-glutamate (RHEA:59468)

Enzymes curated in Swiss-Prot (3 proteins, 3 organisms):
- Mus musculus (Mouse): Ggt5, Glutathione hydrolase 5 proenzyme (Q9Z2A9; physiological direction left-to-right; experimental; PMID:30842656)
- Homo sapiens (Human): GGT5, Glutathione hydrolase 5 proenzyme (P36269; physiological direction left-to-right; by similarity)
- Rattus norvegicus (Rat): Ggt5, Glutathione hydrolase 5 proenzyme (Q9QWE9; physiological direction left-to-right; by similarity)

Literature: PMID:30842656
